Organism: Escherichia coli (strain UTI89 / UPEC)

Member: Trehalose-6-phosphate synthase, gene otsA (UTI89_C2097), UniProt Q1RAP1, EC 2.4.1.15
  D-glucose 6-phosphate + UDP-alpha-D-glucose = alpha,alpha-trehalose 6-phosphate + UDP + H(+) [RHEA:18889]
  Evidence for the pathway: by similarity

Pathway: trehalose biosynthesis (glycan biosynthesis) in Escherichia coli (strain UTI89 / UPEC).
